Reaction: arsenate + glutaredoxin (reduced) = glutaredoxin disulfide + arsenite
Not balanced or not checked.
Compounds:
- arsenate (MNXM1137656; chebi:48597), HAsO4, charge -2, SMILES [H]O[As](=O)([O-])[O-]
- glutaredoxin (reduced) (MNXM741339; seedM:cpd15481)
- glutaredoxin disulfide (MNXM163397; chebi:48466)
- arsenite (MNXM739272; chebi:29242), H2AsO3, charge -1, SMILES [H]O[As]([O-])O[H]

The same reaction in each source database:
- ModelSEED: Arsenate + glutaredoxin (reduced) = Arsenite + Glutaredoxin disulfide

Names: arsenate reductase; ARSNR

Source identifiers: ModelSEED rxn13810
MetaNetX MNXR137734
